Regulatory effect of traditional Chinese medicines on signaling pathways of process from chronic atrophic gastritis to gastric cancer
Regulatory effect of traditional Chinese medicines on signaling pathways of process from chronic atrophic gastritis to gastric cancer. Xinnan Liu, et al. Chin Herb Med. 2022 Jan;14(1):5-19. PMC9476726, F6

Interaction of key factors upstream and downstream in Hedgehog signaling pathway.

Possible Homo sapiens genes, matched automatically to the figure's text: PTCH1, SHH, SUFU, SMO, GLI1, HHIP
